Organisms with evidence: Arabidopsis thaliana col
Source: MetaCyc

Steps:
1. glutathione + RX => a glutathione-S-conjugate + HX (EC 2.5.1.18)
   enzyme: glutathione S-transferase [Arabidopsis thaliana], encoded by GSTU24 (At1g17170), GSTU19 (At1g78380), GSTF8 (At2g47730)
   enzyme: glutathione S-transferase [Homo sapiens], encoded by GSTA1 (P08263) + GSTA2 (P09210), GSTA2 (P09210), GSTA1 (P08263)
   enzyme: glutathione transferase [Saccharomyces cerevisiae], encoded by GTT2 (YLL060C); located in nucleus
   enzyme: glutathione transferase [Saccharomyces cerevisiae], encoded by GTT1 (YIR038C); located in endoplasmic reticulum membrane, endoplasmic reticulum
   enzyme: glutathione S-transferase [Homo sapiens], encoded by GSTZ1 (O43708); located in cytoplasm
   enzyme: glutathione S-transferase, gene not recorded (protein glutathione transferase subunit)
2. a glutathione-S-conjugate + ATP + H2O => a glutathione-S-conjugate [out] + ADP + phosphate + H+ (EC 7.6.2.3)
   enzyme: glutathione S-conjugate transport [Saccharomyces cerevisiae], encoded by YCF1 (YDR135C), YBT1 (YLL048C)
3. a glutathione-S-conjugate + H2O => an (L-cysteinylglycine)-S-conjugate + L-glutamate (EC 3.4.19.13)
   enzyme: glutathione S-conjugate γ-glutamate hydrolase [Saccharomyces cerevisiae], encoded by ECM38 (YLR299W); located in vacuolar membrane, storage vacuole
   enzyme: glutathioneS-conjugate γ-glutamate hydrolase, gene not recorded
   enzyme: glutathione-S-conjugate γ-glutamate hydrolase, gene not recorded (protein γ-glutamyltransferase 5 small subunit + γ-glutamyltransferase 5 large subunit)
   enzyme: glutathione-S conjugate γ-glutamyl hydrolase [Arabidopsis thaliana], encoded by GGT4 (At4g29210); located in vacuole
   enzyme: glutathioneS-conjugate gamma-glutamate hydrolase [Homo sapiens], encoded by GGT5
   enzyme: glutathioneS-conjugate gamma-glutamate hydrolase [Homo sapiens], encoded by GGT1 (P19440); located in membrane
4. an (L-cysteinylglycine)-S-conjugate + H2O => an L-cysteine-S-conjugate + glycine (EC 3.4.13.23)
   enzyme: cysteinylglycine-(S) conjugate dipeptidase [Corynebacterium striatum], encoded by tpdA (B2KZE7); inhibited by o-phenanthroline, dipicolinate
   enzyme: [Cys-Gly]-S-conjugate dipeptidase [Rattus norvegicus], encoded by LAP3 (Q68FS4)
   enzyme: [Cys-Gly]-S-conjugate dipeptidase [Rattus norvegicus], encoded by Anpep (P15684); activated by Zn2+ (allosteric); inhibited by bestatin
5. an L-cysteine-S-conjugate + H2O => a thiol + pyruvate + ammonium (EC 4.4.1.13)
   enzyme: cysteine-S-conjugate β-lyase [Saccharomyces cerevisiae], encoded by IRC7 (YFR055W); cofactors: pyridoxal 5'-phosphate; located in cytoplasm
   enzyme: cysteine-S-conjugate β-lyase [Arabidopsis thaliana], encoded by CBL1 (At3g57050); cofactors: pyridoxal 5'-phosphate; inhibited by (2S,3E)-2-amino-4-(2-aminoethoxy)but-3-enoate
   enzyme: L-cysteine-S-conjugate thiol-lyase (deaminating; pyruvate-forming) [Streptococcus anginosus], encoded by lcd (Q8L0M8); cofactors: pyridoxal 5'-phosphate
   enzyme: cystein-S-conjugate β-lyase [Homo sapiens], encoded by CCBL2 (Q6YP21); cofactors: pyridoxal 5'-phosphate
   enzyme: cysteine conjugate β-lyase [Homo sapiens], encoded by CCBL1 (Q16773); cofactors: pyridoxal 5'-phosphate
   enzyme: cysteine-S-conjugate β-lyase [Saccharomyces cerevisiae], encoded by STR3 (YGL184C); cofactors: pyridoxal 5'-phosphate; located in peroxisomal membrane
   enzyme: cysteine-S-conjugate β-lyase [Corynebacterium striatum], encoded by metC (Q64HC5); cofactors: pyridoxal 5'-phosphate
6. S-adenosyl-L-methionine + a thiol => S-adenosyl-L-homocysteine + a methyl thioether + H+ (EC 2.1.1.9)
   enzyme: thiol S-methyltransferase, gene not recorded
   enzyme: thiol methyltransferase, gene not recorded
   enzyme: thiol methyltransferase [Physcomitrella patens], encoded by SABATH1
7. a glutathione-S-conjugate + H2O => a [γ-glutamyl-L-cysteine]-S-conjugate + glycine (EC 3.4.17.25)
   enzyme: glutathione S-conjugate carboxypeptidase [Saccharomyces cerevisiae], encoded by PRC1 (YMR297W); located in extracellular space, storage vacuole
   enzyme: glutathione S-conjugate carboxypeptidase [Arabidopsis thaliana], encoded by PCS1 (At5g44070); activated by Cd2+
   enzyme: glutathione-S-conjugate glycine hydrolase [Nostoc sp. PCC 7120], encoded by alr0975 (Q8YY76)
   enzyme: glutathione S-conjugate carboxypeptidase [Saccharomyces cerevisiae], encoded by CPC (YBR139W); located in storage vacuole
   follows step 1
8. a [γ-glutamyl-L-cysteine]-S-conjugate + H2O => an L-cysteine-S-conjugate + L-glutamate (EC 3.4.13.M2)
   no enzyme is linked to this step in the database
9. an L-cysteine-S-conjugate + malonyl-CoA => an N-malonyl-L-cysteine-S-conjugate + coenzyme A + H+ (EC 2.3.1.-)
   enzyme: cysteine-S-conjugate N-malonyl transferase, gene not recorded
   follows step 4

Genes (29): GSTU24, GSTA1, GSTA2, GTT2, GTT1, GSTU19, GSTZ1, GSTF8, YCF1, YBT1, ECM38, GGT4, GGT5, GGT1, tpdA, LAP3, Anpep, IRC7, CBL1, lcd, CCBL2, CCBL1, STR3, metC, SABATH1, PRC1, PCS1, alr0975, CPC

The pathway described above is: glutathione-mediated detoxification II

Identifier: PWY-6842
Pathway class: Detoxification
Expected taxonomic range: Eukaryota; Viridiplantae
References: PMID 12620355, 18522943, 17561001

Summary:
Glutathion plays an important role in cellular redox control and detoxification of heavy metals, electrophilic xenobiotics, and toxic side products of normal plant metabolism. The detoxification process starts with the formation of glutathione conjugates (GS-conjugates). This occurs in the cytosol. The subsequent degradation of GS-conjugates may occur in either cytosol or vacuole. In Arabidopsis, the degradation routes are different in the two subcellular locations. In the vacuole, the initial step of GS-conjugates degradation is catalyzed by γ-glutamyl transpeptidase, which removes the N-terminal glutamate residue [PMID 17561001]. This is also found to be the case in GS-conjugates degradation in human and animals. In the cytosol, however, the process starts with removal of the C-terminal glycine [PMID 12620355]. So far this is only found in higher plants. Nonetheless, both routes lead to the common intermediate Cys-S-conjugates. Less is known about further degradation of Cys-S-conjugates. A major enzyme activity has been detected in an Arabidopsis cell culture that is involved in malonylation of Cys-S-conjugates to form N-malonyl-Cys-S-conjugates [PMID 18522943]. In contrast, in human and animals, Cys-S-conjugates are acetylated to form N-acetyl-Cys-S-conjugates. In the Arabidopsis cell culture, a small portion of Cys-S-conjugates were converted to methyl thiolethers by the concerted action of a C-S lyase and a methyltransferase [PMID 18522943].
